Acyl-coenzyme A thioesterase 2, mitochondrial (gene ACOT2, UniProt P49753, HMDBP01047, locus 14q24.3); also called Acyl-CoA thioesterase 2, Acyl-coenzyme A thioester hydrolase 2a, CTE-Ia, Long-chain acyl-CoA thioesterase 2, ZAP128

Organism: Homo sapiens
Type: enzyme
EC: 3.1.2.2
Location: Mitochondrion
General function: Involved in thiolester hydrolase activity
Specific function: Acyl-CoA thioesterases are a group of enzymes that catalyze the hydrolysis of acyl-CoAs to the free fatty acid and coenzyme A (CoASH), providing the potential to regulate intracellular levels of acyl-CoAs, free fatty acids and CoASH. Displays high levels of activity on medium- and long chain acyl CoAs.
Domains: BAAT_C (PF08840), Bile_Hydr_Trans (PF04775)

Reactions
reaction R01274 (experimental data)
reaction R08174 (experimental data)
reaction R08175 (experimental data)
reaction R08176 (experimental data)
reaction R08177 (experimental data)
reaction R08178 (experimental data)
reaction R08179 (experimental data)
reaction R08180 (experimental data)
reaction R08181 (experimental data)
reaction R08182 (experimental data)
reaction R08183 (experimental data)
Propionyl-CoA+Water = Long-chain fatty acid + Coenzyme A (experimental data; R09450)

Associated metabolites
Oleic acid; Palmitic acid; Linoleic acid; Stearic acid; Arachidonic acid; Linoleoyl-CoA; Stearoyl-CoA; Oleoyl-CoA; Palmityl-CoA; alpha-Linolenic acid; Coenzyme A; Eicosapentaenoic acid; Water; Arachidic acid; Dihomo-gamma-linolenic acid; gamma-Linolenic acid; Eicosanoyl-CoA; Alpha-Linolenoyl-CoA; Gamma-linolenoyl-CoA; Arachidonyl-CoA; Heptadecanoyl CoA; Acetyl-CoA; Propionyl-CoA; Butyryl-CoA; Pentanoyl-CoA; Heptanoyl-CoA; Octanoyl-CoA; Nonanoyl-CoA; Decanoyl-CoA (n-C10:0CoA); Undecanoyl-CoA; Lauroyl-CoA; Tetracosanoyl-CoA; Crotonoyl-CoA; Glutaconyl-CoA; trans-2-Hexenoyl-CoA; (2E)-Octenoyl-CoA; (2E)-Decenoyl-CoA; (2E)-Tetradecenoyl-CoA; 3Z-dodecenoyl-CoA; (2E)-Dodecenoyl-CoA; Isobutyryl-CoA; 2-Methylhexanoyl-CoA; Isovaleryl-CoA; Pristanoyl-CoA; 2-Methylbutyryl-CoA; Acrylyl-CoA; (2E)-Hexadecenoyl-CoA; trans-Octadec-2-enoyl-CoA; Hexanoyl-CoA; 8Z,11Z,14Z-eicosatrienoyl-CoA; (5Z,8Z,11Z,14Z,17Z)-Icosapentaenoyl-CoA; Cervonyl coenzyme A; Docosahexaenoic acid

Pathways
Biosynthesis of unsaturated fatty acids (map01040); Fatty acid elongation (map00062)

Gene Ontology
Biological process: very long-chain fatty acid metabolic process; acyl-CoA metabolic process; long-chain fatty acid metabolic process
Cellular component: mitochondrion
Function: palmitoyl-coa hydrolase activity; acyl-coa thioesterase activity; coa hydrolase activity; thiolester hydrolase activity; hydrolase activity, acting on ester bonds; catalytic activity; hydrolase activity
Molecular function: acyl-CoA hydrolase activity; palmitoyl-CoA hydrolase activity; carboxylesterase activity
Process: primary metabolic process; metabolic process; cellular metabolic process; acyl-coa metabolic process; coenzyme metabolic process; cofactor metabolic process; lipid metabolic process

References
PMID 14702039, PMID 15489334, PMID 19608861, PMID 7596406, PMID 16940157, PMID 10944470